SOHLH2 (Homo sapiens): relations recorded in Comparative Toxicogenomics Database
This database curates links between chemicals and genes. Its gene-to-gene pairs are inferred by rule, often only because both genes are linked to the same chemical, so the cited papers may not show a direct effect.

SOHLH2 is affected by 3,4-dichloroaniline [PMID 24172598]; 5-aza-2'-deoxycytidine [PMID 21856257]; CGP 52608 [PMID 28238834]; Rosiglitazone [PMID 25572481]; Silver [PMID 26551752]; aflatoxin B1 [PMID 20106945, 30157460]; all-trans-retinoic acid [PMID 33167477]; cyclosporin A [PMID 20106945]; diuron [PMID 24172598]; methylmercury chloride [PMID 28001369]; sodium arsenite [PMID 34032870]; trichostatin A [PMID 24935251]; valproic acid [PMID 25979313, 28001369, 29154799].
SOHLH2 is in a complex with RORA.